Pathway figure: Wnt Signaling by FOX Transcription Factors in Cancer
Paper: Regulation of Wnt Signaling by FOX Transcription Factors in Cancer. Stefan Koch. Cancers (Basel). 2021 Jul;13(14):3446. PMC8307807, F3
Text mining of the figure suggests these Homo sapiens genes: FOXM1, CTNNB1, FOXO3, FOXP1, FOXB2
Text mining of the figure suggests these Mus musculus genes: Foxm1, Ctnnb1, Foxo3, Foxp1, Wnt1, Wnt6, Wnt7b, Wnt9b, Wnt3a, Foxb2

Caption: Proposed mode of action of selected FOX transcription factors in the Wnt signaling pathway.
